# Slc6a3 (solute carrier family 6 member 3)

Organism: Rattus norvegicus
Source: PhosphoSitePlus regulatory sites

Modified sites with a known effect (3):
- S7 phosphorylation: _MSKSKCsVGPMSSV | function: molecular association, regulation; intracellular localization; protein conformation | other binding: Other (induced) | note: Ser7 phosphorylation and increased transport correlates with Cys580 palmitoylation, differentially modulate DA transport Vmax, presence of phosphorylation and palmitoylation on cell surface transporters; increases DAT affinity for cocaine analog binding | PMID 23161550; 26424792
- T53 phosphorylation: TLINPPQtPVEAQER | function: activity, induced | note: dopamine transporter activity | PMID 22722938
- C580 palmitoylation: IYATYKFcSLPGSFR | domain SNF | function: intracellular localization | note: Ser7 phosphorylation and increased transport correlates with Cys580 palmitoylation, differentially modulate DA transport Vmax, presence of phosphorylation and palmitoylation on cell surface transporters | PMID 26424792

Protein type: Membrane protein, integral; Membrane protein, multi-pass; Transporter; Transporter, SLC family
UniProt: P23977
